# Ornithine carbamoyltransferase (gene ARCB, UniProt A7H345, HMDBP12466); also called OTCase

Organism: Campylobacter jejuni subsp. doylei 269.97
EC: 2.1.3.3
Specific function: Reversibly catalyzes the transfer of the carbamoyl group from carbamoyl phosphate (CP) to the N(epsilon) atom of ornithine (ORN) to produce L-citrulline.
Domains: OTCace (PF00185), OTCace_N (PF02729)

## Pathways
Arginine biosynthesis (map00220); Biosynthesis of amino acids (map01230); Biosynthesis of secondary metabolites (map01110); L-arginine degradation via ADI pathway

## Associated metabolites
Carbamoyl

## Gene Ontology
Biological process: arginine catabolic process to ornithine; arginine deiminase pathway
Cellular component: cytoplasm
Molecular function: amino acid binding; ornithine carbamoyltransferase activity